Naphthalene degradation (pathway)

ModelSEED model template for archaea, version 6. Each reaction is followed by the functional roles that bring it into a model.

H2O + NAD + Salicylaldehyde <=> NADH + 2 H+ + SALC (rxn02107; conditional)
NADH + O2 + H+ + SALC => H2O + NAD + Gentisate (rxn07523; conditional)
NADH + O2 + H+ + Naphthalene => NAD + cis-1,2-Dihydronaphthalene-1,2-diol (rxn02125; conditional)
NAD + cis-1,2-Dihydronaphthalene-1,2-diol <=> NADH + H+ + 1,2-Naphthalenediol (rxn02877; conditional)
O2 + 1,2-Naphthalenediol => H+ + 2-Hydroxychromene-2-carboxylate (rxn02878; conditional)
Fumarate + 2-Methylnaphthalene => Naphthyl-2-methyl-succinic acid (rxn04712; conditional)
  requires: Spore photoproduct lyase (EC 4.1.99.-)
Succinyl-CoA + Naphthyl-2-methyl-succinic acid <=> Succinate + Naphthyl-2-methyl-succinyl-CoA (rxn04713; conditional)
H2O + Naphthyl-2-methylene-succinyl-CoA <=> Naphthyl-2-hydroxymethyl-succinyl CoA (rxn04715; conditional)
CoA + Naphthyl-2-oxomethyl-succinyl-CoA <=> Succinyl-CoA + 2-Naphthoyl-CoA (rxn04717; conditional)
H2O + 2-Naphthoyl-CoA => CoA + 2 H+ + 2-Naphthoic acid (rxn07671; conditional)
NADH + O2 + H+ + 1-Methylnaphthalene => NAD + cis-1,2-Dihydroxy-1,2-dihydro-8-methylnaphthalene (rxn04718; conditional)
NAD + cis-1,2-Dihydroxy-1,2-dihydro-8-methylnaphthalene <=> NADH + H+ + 1,2-Dihydroxy-8-methylnaphthalene (rxn04719; conditional)
O2 + 1,2-Dihydroxy-8-methylnaphthalene => H+ + 2-Hydroxy-8-methylchromene-2-carboxylate (rxn04720; gapfilling)
2-Hydroxy-8-methylchromene-2-carboxylate <=> 2-Hydroxy-3-methylbenzalpyruvate (rxn04721; conditional)
H2O + 2-Hydroxy-3-methylbenzalpyruvate <=> Pyruvate + 3-Methylsalicylaldehyde (rxn04722; conditional)
Pyruvate + Salicylaldehyde <=> H2O + trans-O-Hydroxybenzylidenepyruvate (rxn03484; conditional)
trans-O-Hydroxybenzylidenepyruvate <=> 2-Hydroxychromene-2-carboxylate (rxn03485; conditional)
NADH + O2 + H+ + 1-Methylnaphthalene => H2O + NAD + 1-Naphthalenemethanol (rxn04725; conditional)
NAD + 1-Naphthalenemethanol <=> NADH + H+ + 1-Naphthaldehyde (rxn04726; conditional)
H2O + NAD + 1-Naphthaldehyde <=> NADH + 2 H+ + 1-Naphthoic acid (rxn04727; conditional)
NADH + O2 + H+ + 1-Naphthoic acid => NAD + cis-1,2-Dihydroxy-1,2-dihydro-8-carboxynaphthalene (rxn04728; conditional)
O2 + 1,2-Dihydroxy-8-carboxynaphthalene => H+ + 2-Carboxy-2-hydroxy-8-carboxychromene (rxn04730; gapfilling)
2-Carboxy-2-hydroxy-8-carboxychromene <=> 2-Hydroxy-3-carboxybenzalpyruvate (rxn04731; conditional)
H2O + 2-Hydroxy-3-carboxybenzalpyruvate <=> Pyruvate + 3-Formylsalicylic acid (rxn04732; conditional)
H2O + O2 + 3-Formylsalicylic acid => H2O2 + H+ + 2-Hydroxyisophthalic acid (rxn04733; conditional)
H+ + 2-Hydroxyisophthalic acid => CO2 + SALC (rxn04734; conditional)
NADPH + O2 + H+ + SALC => H2O + NADP + Gentisate (rxn07524; conditional)
NADH + O2 + H+ + 2-Methylnaphthalene => H2O + NAD + (2-Naphthyl)methanol (rxn04735; conditional)
NAD + (2-Naphthyl)methanol <=> NADH + H+ + 2-Naphthaldehyde (rxn04736; conditional)
H2O + NAD + 2-Naphthaldehyde <=> NADH + 2 H+ + 2-Naphthoic acid (rxn04737; conditional)
2-Hydroxy-7-hydroxymethylchromene-2-carboxylate <=> 2-Hydroxy-4-hydroxymethylbenzalpyruvate (rxn04742; conditional)
H2O + 2-Hydroxy-4-hydroxymethylbenzalpyruvate <=> Pyruvate + 4-Hydroxymethylsalicylaldehyde (rxn04743; conditional)
H2O + NAD + 4-Hydroxymethylsalicylaldehyde <=> NADH + 2 H+ + 4-Hydroxymethylsalicylate (rxn04744; conditional)
NADH + O2 + 2 H+ + 4-Hydroxymethylsalicylate => H2O + NAD + CO2 + 4-Hydroxymethylcatechol (rxn04745; conditional)
  requires: Salicylate hydroxylase (EC 1.14.13.1)
NADH + O2 + H+ + 2-Methylnaphthalene => NAD + cis-1,2-Dihydroxy-1,2-dihydro-7-methylnaphthalene (rxn04746; conditional)
NADH + O2 + 2 H+ + m-Cresotic acid => H2O + NAD + CO2 + 4-Methylcatechol (rxn04748; conditional)
  requires: Salicylate hydroxylase (EC 1.14.13.1)
O2 + 1,2-Dihydroxynaphthalene-6-sulfonate => H+ + (Z)-4-(2-Hydroxy-5-sulfonatophenyl)-2-oxo-3-butenoate (rxn07498; gapfilling)
H2O + NAD + 3-Methylsalicylaldehyde <=> NADH + 2 H+ + 3-Methylsalicylate (rxn04723; conditional)
NADH + O2 + 2 H+ + 3-Methylsalicylate => H2O + NAD + CO2 + 3-Methylcatechol (rxn04724; conditional)
  requires: Salicylate hydroxylase (EC 1.14.13.1)
NADH + O2 + H+ + (2-Naphthyl)methanol => NAD + cis-1,2-Dihydroxy-1,2-dihydro-7-hydroxymethylnaphthalene (rxn04739; conditional)
NAD + cis-1,2-Dihydroxy-1,2-dihydro-7-hydroxymethylnaphthalene <=> NADH + H+ + 1,2-Dihydroxy-7-hydroxymethylnaphthalene (rxn04740; conditional)
O2 + 1,2-Dihydroxy-7-hydroxymethylnaphthalene => H+ + 2-Hydroxy-7-hydroxymethylchromene-2-carboxylate (rxn04741; gapfilling)